PDR16 (SGD:S000005175)
GO-CAM causal activity model. Organism: Saccharomyces cerevisiae S288C.

Annotated activities:
- PDR16 acts in phospholipid biosynthetic process [genetic interaction: PMID 9890948]
- PDR16 acts in response to xenobiotic stimulus [genetic interaction: PMID 9890948]
- PDR16 acts in sterol biosynthetic process [genetic interaction: PMID 9890948]
- PDR16 acts in negative regulation of sexual sporulation resulting in formation of a cellular spore [mutant phenotype: PMID 24403601]
- PDR16 acts in phospholipid transport [direct assay: PMID 10848624]
- PDR16 has phosphatidylinositol transfer activity [mutant phenotype: PMID 9890948]
- PDR16 has sterol binding [direct assay: PMID 36482167]
Other statements:
- PDR16 (located in cell periphery) [direct assay: PMID 12869188]
- PDR16 (located in cytoplasm) [high throughput direct assay: PMID 11914276]
- PDR16 (located in cytosol) [high throughput direct assay: PMID 26928762]
- PDR16 (located in lipid droplet) [direct assay: PMID 12869188]
- PDR16 (located in nucleus-vacuole junction) [direct assay: PMID 29187527]
- PDR16 (located in plasma membrane) [high throughput direct assay: PMID 16622836]